Possible Homo sapiens genes, matched automatically to the figure's text: SLC7A11, TAX1BP1, GPX4, LAMP2, HSPA8, SMPD1, LGMN, MTOR, CKB

Caption: CMA- or TAX1BP1-mediated GPX4 degradation in ferroptosis. CMA serves as a pathway for GPX4 protein degradation during ferroptosis. LAMP2 plays a key role in transporting GPX4 across the lysosomal membrane, and HSPA8/HSC70 interacts with GPX4 and LAMP2, facilitating CMA. CMA-mediated degradation of GPX4 can be inhibited by CKB-mediated GPX4 phosphorylation. LGMN assists in CMA-mediated GPX4 degradation. Furthermore, macroautophagy/autophagy also contributes to GPX4 degradation during ferroptosis. SMPD1/ASM promotes the autophagic degradation of GPX4, whereas MTOR inhibits GPX4 protein degradation and subsequent ferroptosis. Copper directly binds to GPX4, leading to its autophagic degradation, and, in this process, TAX1BP1 acts as an autophagic receptor
Paper: International consensus guidelines for the definition, detection, and interpretation of autophagy-dependent ferroptosis. Xin Chen, et al. Autophagy. 2024 Mar 5;20(6). PMC11210914, F7
Pathway figure: CMA- or TAX1BP1-mediated GPX4 degradation in ferroptosis
